A KEGG ortholog group

[Pathways]
  Sphingolipid signaling pathway (map04071)

The ortholog described above: factor associated with neutral sphingomyelinase activation
KEGG ortholog K18953
Symbol: NSMAF, FAN

[Genes in model organisms]
  Homo sapiens (human): NSMAF
  Mus musculus (house mouse): Nsmaf
  Rattus norvegicus (rat): Nsmaf
  Danio rerio (zebrafish): nsmaf

[Cross-references]
  GO: 0016230

[References]
  Adam-Klages S et al. FAN, a novel WD-repeat protein, couples the p55 TNF-receptor to neutral sphingomyelinase. Cell 86:937-47 (1996) PMID:8808629
